DRIP78-PHLP complex
Homo sapiens, CORUM

The authors suggest that the DRiP78·PhLP complex is important in selective formation of different G-beta-gamma pairs.

Functions: protein targeting; intracellular protein transport; protein transport; heterotrimeric G-protein complex assembly
Cell line: HEK293 cells
Purification: anti tag coimmunoprecipitation; bioluminescence resonance energy transfer
Reference: PMID 17363375

Subunits (2):
- DNAJC14 (DnaJ heat shock protein family (Hsp40) member C14): DnaJ homolog subfamily C member 14
- PDCL (phosducin like): Phosducin-like protein
